CRCT1 (cysteine-rich C-terminal 1)
Signalling relations curated in SPIKE. Organism: Homo sapiens.

Interacts with: CEP126 (Y2H) [PMID 16169070]; LRIF1 (Y2H) [PMID 16169070]; TLE1 (IP) [PMID 16169070]; EEF1A1 (IP) [PMID 16169070]; VIM (IP) [PMID 16169070]; IGSF21 (Y2H) [PMID 16169070]; PTN (IP) [PMID 16169070, 16713569]; CHD3 (IP) [PMID 16169070]; APLP1 (IP) [PMID 16169070]